Type: protein
Organism: Homo sapiens

Curated causal relations that act on it:
- PRKCA (Protein kinase C alpha type) up-regulates the activity of [this protein] by phosphorylation at Thr2252 (YLRKRNKtGKHDVQV).
  Evidence (PMID 15504744; Homo sapiens, U-251MG cell): Protein kinase C (PKC)-alpha phosphorylation of recombinant NG2 cytoplasmic domain and phorbol ester-induced PKC-dependent phosphorylation of full-length NG2 expressed in U251 cells are both blocked by mutation of Thr(2256), identifying this residue as a primary phosphorylation site. PKC-alpha-mediated NG2 phosphorylation at Thr(2256) is therefore a key step for initiating cell polarization and motility.

Regulated entity: CSPG4
Identifier: Q6UVK1
Protein name: Chondroitin sulfate proteoglycan 4